yjiML
Escherichia coli K-12 MG1655, RegulonDB 14.5

Location: 4563922-4565850, reverse strand
Promoter sequences: the transcription start is the capital letter

Genes in order:
1. yjiM (b4335): putative dehydratase subunit
2. yjiL (b4334): putative ATPase, activator of (R)-hydroxyglutaryl-CoA dehydratase

Transcription units:
- yjiM, yjiL. Weak evidence.
